PENTOSE_PHOSPHATE_PATHWAY_OXIDATIVE_BRANCH
Arabidopsis thaliana, PlantGSEA

pentose phosphate pathway (oxidative branch)

Collection: other

Genes (11):
AT1G64190, AT3G02360, AT5G41670, G6PD1, G6PD2, G6PD3, G6PD5, G6PD6, PGL1, PGL4, PGL5
